The Shisa6 Regulator of Short-term Neuronal Synaptic Plasticity (Shisa) Family (TC 8.A.83)
============================================================

Transporter Classification Database family. Class 8: Accessory Factors Involved in Transport; subclass 8.A: Auxiliary transport proteins.

The Shisa family of single-TMS proteins is characterized by an N-terminal cysteine-rich domain and a proline-rich C-terminal region. Its founding member, Xenopus Shisa, promotes head development by antagonizing Wnt and FGF signaling. A mouse brain-specific Shisa protein CKAMP44 (Shisa9) was shown to play an important role in AMPA receptor desensitization, and the same proved to be true of Shisa7 (Han et al. 2019). Sequence similarity searches against protein, genome and EST databases allowed the study of the evolutionary origin and phylogenetic distribution of Shisa homologs. In addition to nine Shisa subfamilies in vertebrates, Pei and Grishin 2012 detected distantly related Shisa homologs that possess an N-terminal domain with six conserved cysteines. These Shisa-like proteins include FAM159 and KIAA1644 mainly from vertebrates, and members from various bilaterian invertebrates and Porifera, suggesting their presence in the last common ancestor of Metazoa.

Shisa-like genes have undergone large expansions in Branchiostoma floridae and Saccoglossus kowalevskii, and appear to have been lost in certain insects. Pattern-based searches against eukaryotic proteomes also uncovered several other families of predicted single-transmembrane proteins with a similar cysteine-rich domain (Shisa/Shisa-like, WBP1/VOPP1, CX, DUF2650, TMEM92, and CYYR1). They are collectively referred to as STMC6 proteins (single-transmembrane proteins with conserved 6 cysteines). STMC6 genes are widespread in Metazoa, with the human genome containing 17 members. Frequent occurrences of PY motifs in STMC6 proteins suggest that most of them could interact with WW-domain-containing proteins, such as the NEDD4 family E3 ubiquitin ligases, and could play critical roles in protein degradation and sorting. STMC6 proteins are likely transmembrane adaptors that regulate membrane proteins such as cell surface receptors (Pei and Grishin 2012).

Trafficking and biophysical properties of AMPA receptors (AMPARs) in the brain depend on interactions with associated proteins. Klaassen et al. 2016 identify Shisa6, a single transmembrane protein, as a stable and directly interacting bona fide AMPAR auxiliary subunit. Shisa6 is enriched at hippocampal postsynaptic membranes and co-localizes with AMPARs. The Shisa6 C-terminus harbours a PDZ domain ligand that binds to PSD-95, constraining mobility of AMPARs in the plasma membrane and confining them to postsynaptic densities. Shisa6 expressed in HEK293 cells alters GluA1- and GluA2-mediated currents by prolonging decay times and decreasing the extent of AMPAR desensitization, while slowing the rate of recovery from desensitization. Using gene deletion, it was shown that Shisa6 increases rise and decay times of hippocampal CA1 miniature excitatory postsynaptic currents (mEPSCs). Shisa6-containing AMPARs show prominent sustained currents, indicating protection from full desensitization. Accordingly, Shisa6 prevents synaptically trapped AMPARs from depression at high-frequency synaptic transmission (Klaassen et al. 2016). Shisa7 is a GABAA receptor auxiliary subunit controlling benzodiazepine actions (Han et al. 2019).